RHEA:63596: a 1-O-(1Z-alkenyl)-2-acyl-sn-glycero-3-phosphoethanolamine + a 1,2-diacyl-sn-glycero-3-phosphocholine = N-acyl-1-O-(1Z-alkenyl)-2-acyl-sn-glycero-3-phosphoethanolamine + a 2-acyl-sn-glycero-3-phosphocholine + H(+)

Left side:
- a 1-O-(1Z-alkenyl)-2-acyl-sn-glycero-3-phosphoethanolamine [1-(Z)-alk-1-enyl-2-acyl-sn-glycero-3-phosphoethanolamine zwitterion]: CHEBI:77290; formula C8H14NO7PR2, charge 0; SMILES */C=C\OC[C@H](COP(=O)([O-])OCC[NH3+])OC(*)=O
- a 1,2-diacyl-sn-glycero-3-phosphocholine [1,2-diacyl-sn-glycero-3-phosphocholine]: CHEBI:57643; formula C10H18NO8PR2, charge 0; SMILES [1*]C(=O)OC[C@H](COP(=O)([O-])OCC[N+](C)(C)C)OC([2*])=O
Right side:
- N-acyl-1-O-(1Z-alkenyl)-2-acyl-sn-glycero-3-phosphoethanolamine [N-acyl-1-[(1Z)-alkenyl]-2-acyl-sn-glycero-3-phosphoethanolamine(1−)]: CHEBI:140451; formula C9H12NO8PR3, charge -1; SMILES [1*]/C=C\OC[C@H](COP(=O)([O-])OCCNC([3*])=O)OC([2*])=O
- a 2-acyl-sn-glycero-3-phosphocholine [2-acyl-sn-glycero-3-phosphocholine]: CHEBI:57875; formula C9H19NO7PR, charge 0; SMILES [1*]C(=O)O[C@H](CO)COP(=O)([O-])OCC[N+](C)(C)C
- H(+) [hydron]: CHEBI:15378; formula H, charge 1; SMILES [H+]
Reaction SMILES (left to right): */C=C\OC[C@H](COP(=O)([O-])OCC[NH3+])OC(*)=O.[1*]C(=O)OC[C@]([H])(COP(=O)([O-])OCC[N+](C)(C)C)OC([2*])=O>>[1*]/C=C\OC[C@H](COP(=O)([O-])OCCNC([3*])=O)OC([2*])=O.[1*]C(=O)O[C@H](CO)COP(=O)([O-])OCC[N+](C)(C)C.[H+]
Status: approved, chemically balanced.
General form of 1 reaction(s):
- 1-(1Z-octadecenyl)-2-(9Z-octadecenoyl)-sn-glycero-3-phosphoethanolamine + 1,2-dihexadecanoyl-sn-glycero-3-phosphocholine = 1-O-(1Z-octadecenoyl)-2-(9Z-octadecenoyl)-sn-glycero-3-phospho-N-hexadecanoyl-ethanolamine + 2-hexadecanoyl-sn-glycero-3-phosphocholine + H(+) (RHEA:63592)

Literature: PMID:29447909
